SynGO synapse annotation of Sumo1
GO-CAM causal activity model. Organism: Mus musculus.
Rationale: "To determine whether Ubc9 co-stains with pre- and postsynaptic markers together with SUMO proteins, we first studied, with two different antibodies, whether SUMO1 could also partially localize with PSD95 and synaptophysin. Similarly to SUMO2/3, we found that SUMO1 is predominately a nuclear protein that partially localizes with the two synaptic markers (Supplementary Figures S6-S8). Quantitative analysis of the colocalization of SUMO1 with PSD95 and synaptophysin indicated a lower colocalization rate compared to SUMO2/3 (Supplementary Figures S7I,J and Table 1). Like SUMO2/3, also SUMO1 partially colocalized with PSD95 and synaptophysin independently of mitochondria (Supplementary Figure S9). We next used another antibody against Ubc9, raised in goat, to determine whether SUMO proteins localized with Ubc9 at PSD95 and synaptophysin positive loci. We confirmed that Ubc9 localizes with both PSD95 and synaptophysin, and it partially does so with SUMO2/3 and SUMO1 (Figures 3, 4).". Experimental description: M&M: "Primary Cultures - Hippocampal neurons were prepared from two-day-old CD1 mice as described (Restelli et al., 2010)." antibody: SUMO2/3 (4 μg/mL Abcam, #196278. Immunogen: recombinant full length protein corresponding to Human Sumo 2 amino acids 2-95) SUMO2/3 (4 μg/mL Cell Signaling, #18H8. Immunogen: synthetic peptide from the amino terminus of human SUMO2/3 with epitope centered at aminoacid 7) PSD95 (4 μg/mL NeuroMab clone K28/43) synaptophysin (4 μg/mL Sigma, #S5768) Ubc9 (2 μg/mL Abcam, ab21193) Ubc9 (4 μg/mL Abcam, ab33044) SUMO Antibody Production: "Custom SUMO 1 and SUMO2 antibody were made as previously described (Matsuzaki et al., 2015). Briefly, a peptide corresponding to SUMO1 N-terminal residues C-terminus residues 73-97 (IADNHTPKELGMEEEDVIEVYQEQT) and a peptide corresponding to SUMO2 N-terminal residues 3-24 (EEKPKEGVKTENDHINLKVAGQ) were chemically synthesized and used for polyclonal antibody generation in rabbits. The antigen used to raise the SUMO2 polyclonal antibody differs from SUMO3 by only 2 amino acids and likely recognizes SUMO3 as well."
Gene products: Sumo1

Annotated activities:
1. activity of Sumo1 [cell-based assay, immunodetection assay, super-resolution microscopy: PMID 31749687]
   occurs in: presynaptic cytosol (part of glutamatergic synapse (part of hippocampal formation)) [PMID 31749687]